A biosynthetic gene cluster
Organism: Fusarium graminearum PH-1 (NCBI taxon 229533)
Biosynthetic class: NRPS, Type I; PKS
Locus: CM000575.1, positions 2579299-2608773
Annotation: completeness unknown, quality questionable.

Genes, in cluster order
- FGSG_08209 (ESU15173.1; 4423 aa, - strand): hypothetical protein. predicted role: biosynthetic; domain order Condensation_DCL - AMP-binding - PCP - Condensation_DCL - AMP-binding - PCP - Condensation_DCL - AMP-binding - PCP - Condensation_DCL
- FGSG_08208 (ESU15174.1; 2554 aa, + strand): hypothetical protein. predicted role: biosynthetic; domain order PKS_KS(Iterative-KS) - PKS_AT - PKS_DH - cMT - PKS_ER - PKS_KR - PKS_PP
- FGSG_08207 (ESU15175.1; 495 aa, + strand): hypothetical protein. predicted role: biosynthetic, additional; domains p450
- FGSG_08206 (ESU15176.1; 138 aa, - strand): hypothetical protein
- FGSG_08205 (ESU15177.1; 437 aa, + strand): hypothetical protein. predicted role: biosynthetic, additional; domain order Aminotran_3

Assembly line
Modules named Unk have no recorded position, so they may be out of order or listed twice.
Module Unk01 on FGSG_08209 (NRPS type1): adenylation selecting serine [Structure-based inference [PMID 25412204]]
Module Unk02 on FGSG_08209 (NRPS type1): adenylation selecting 3-aminoisobutyric acid [Structure-based inference [PMID 25412204]]
Module Unk03 on FGSG_08209 (NRPS type1): adenylation selecting glutamine [Structure-based inference [PMID 25412204]]

References: PMID 25412204, doi:10.1021/np500436r, doi:10.1038/ja.2007.39

This cluster makes fusaristatin A (MIBiG BGC0002186).

Compounds
- fusaristatin A: SMILES CCCCCCC(C)CC/C=C(\C)/C=C/C(=O)C(C)CCC1C(C(=O)NC(=C)C(=O)NCC(C(=O)NC(C(=O)O1)CCC(=O)N)C)C; bioactivity: cytotoxic at 23.0 micromolar; database ids npatlas:NPA004181, pubchem:76327984